One subsystem of Flahaut2013 - Genome-scale metabolic model of L.lactis (MG1363) (BioModels MODEL1310300000), a genome-scale metabolic model of Lactococcus lactis: 2 reactions and 1 gene.

1. oxidative decarboxylation of acetolacate chemical
   S 2 Acetolactate + H + 0.5 O2 => CO2 + Diacetyl + H2O  (cytoplasm)

2. R R butanediol dehydrogenase, EC 1.1.1.4
   R R 2 3 Butanediol + Nicotinamide adenine dinucleotide <=> R Acetoin + H + Nicotinamide adenine dinucleotide reduced  (cytoplasm)
   Genes: llmg_1642

Subsystem: Central Metabolism